Type: small molecule
Organism: Homo sapiens

Targets:
[this small molecule] up-regulates the activity of ASMT by chemical activation. PMID 22775292

Regulator: N-acetylserotonin
Identifier: CHEBI:17697